HLA-E: innate immunity interactions
Curated in InnateDB. Organism: Homo sapiens.

- Complex of 3 interactors (physical association). surface plasmon resonance, PMID 18448674
- Complex of 5 interactors (physical association). x-ray crystallography, PMID 18448674; surface plasmon resonance, PMID 18083576